Organism: Helicobacter hepaticus (strain ATCC 51449 / 3B1)

Member: Apolipoprotein N-acyltransferase, gene lnt (HH_1628), UniProt Q7VFP7, EC 2.3.1.269
  N-terminal S-1,2-diacyl-sn-glyceryl-L-cysteinyl-[lipoprotein] + a glycerophospholipid = N-acyl-S-1,2-diacyl-sn-glyceryl-L-cysteinyl-[lipoprotein] + a 2-acyl-sn-glycero-3-phospholipid + H(+) [RHEA:48228]
  Location: Cell inner membrane; Multi-pass membrane protein
  Function: Catalyzes the phospholipid dependent N-acylation of the N-terminal cysteine of apolipoprotein, the last step in lipoprotein maturation.
  Evidence for the pathway: by sequence model

Pathway: lipoprotein biosynthesis (N-acyl transfer) (protein modification) in Helicobacter hepaticus (strain ATCC 51449 / 3B1).
